NRCAM: pathway-derived functional interactions
Reactome functional interaction network. Organism: Homo sapiens.

NRCAM is acted on by [expression control] LEF1.
NRCAM is functionally linked, without direction, to [same complex, shared input] ANK1, CNTN2, DLG1, DLG3, DLG4, KCNQ2, KCNQ3, NFASC, NRP2, SCN1B, SCN5A.
NRCAM is functionally linked, without direction, to [same complex] ANK2, SPTA1, SPTAN1, SPTB, SPTBN1, SPTBN2, SPTBN4, SPTBN5.